C1y-C1y:C6a+*-*+O1a:C1z+C8y-C1z+C8y
KEGG reaction class RC02486 (atom-type changes at the reaction centre, the different atoms and the matched atoms)

[Substrate-product pairs]
  15-Demethoxy-epsilon-rhodomycin / beta-Rhodomycin

[Reactions]
  15-Demethoxy-epsilon-rhodomycin + Oxygen + 2 Glutathione <=> beta-Rhodomycin + CO2 + H2O + Glutathione disulfide (R09338)

[Pathways]
  Biosynthesis of type II polyketide products (rn01057)
  Biosynthesis of secondary metabolites (rn01110)

[Orthologs]
  SAM-dependent hydroxylase (K15958)
